Reaction: 4 S-adenosyl-L-homocysteine (MNXM1102167) + 6 CO2 (MNXM13) + a (5E,7E,9E,11E,13E)-3,7,11,13-tetramethylpentadeca-5,7,9,11,13-pentaene-2,4-dioyl-[acp] (MNXM147638) + 5 NADP(+) (MNXM5) + 7 CoA (MNXM727276) + 5 H2O (WATER) = acetyl-CoA (MNXM1104266) + 6 malonyl-CoA (MNXM1106093) + 4 S-adenosyl-L-methionine (MNXM1363767) + 7 H(+) (MNXM1) + 5 NADPH (MNXM738702) + a soluble [acyl-carrier protein] (MNXM740695)
Mass and charge balanced.
Compounds:
- S-adenosyl-L-homocysteine (MNXM1102167; chebi:57856), C14H20N6O5S, charge 0, SMILES NC1=NC=NC2=C1N=CN2[C@@H]1O[C@H](CSCC[C@H]([NH3+])C(=O)[O-])[C@@H](O)[C@H]1O
- CO2 (MNXM13; chebi:16526), CO2, charge 0, SMILES O=C=O
- a (5E,7E,9E,11E,13E)-3,7,11,13-tetramethylpentadeca-5,7,9,11,13-pentaene-2,4-dioyl-[acp] (MNXM147638; metacycM:CPD-17997), C32H47N3O10PS*2, charge -1, SMILES [*]N[C@@H](COP(=O)([O-])OCC(C)(C)[C@@H](O)C(=O)NCCC(=O)NCCSC(=O)C(C)C(=O)/C=C/C(C)=C/C=C/C(C)=C/C(C)=C/C)C([*])=O
- NADP(+) (MNXM5; chebi:58349), C21H25N7O17P3, charge -3, SMILES NC(=O)C1=CC=C[N+]([C@@H]2O[C@H](COP(=O)([O-])OP(=O)([O-])OC[C@H]3O[C@@H](N4C=NC5=C4N=CN=C5N)[C@H](OP(=O)([O-])[O-])[C@@H]3O)[C@@H](O)[C@H]2O)=C1
- CoA (MNXM727276; chebi:57287), C21H32N7O16P3S, charge -4, SMILES CC(C)(COP(=O)([O-])OP(=O)([O-])OC[C@H]1O[C@@H](N2C=NC3=C2N=CN=C3N)[C@H](O)[C@@H]1OP(=O)([O-])[O-])[C@@H](O)C(=O)NCCC(=O)NCCS
- H2O (WATER; mnx:WATER), H2O, charge 0, SMILES [H]O[H]
- acetyl-CoA (MNXM1104266; chebi:57288), C23H34N7O17P3S, charge -4, SMILES CC(=O)SCCNC(=O)CCNC(=O)[C@H](O)C(C)(C)COP(=O)([O-])OP(=O)([O-])OC[C@H]1O[C@@H](N2C=NC3=C2N=CN=C3N)[C@H](O)[C@@H]1OP(=O)([O-])[O-]
- malonyl-CoA (MNXM1106093; chebi:57384), C24H33N7O19P3S, charge -5, SMILES CC(C)(COP(=O)([O-])OP(=O)([O-])OC[C@H]1O[C@@H](N2C=NC3=C2N=CN=C3N)[C@H](O)[C@@H]1OP(=O)([O-])[O-])[C@@H](O)C(=O)NCCC(=O)NCCSC(=O)CC(=O)[O-]
- S-adenosyl-L-methionine (MNXM1363767; chebi:59789), C15H23N6O5S, charge 1, SMILES C[S+](CC[C@H]([NH3+])C(=O)[O-])C[C@H]1O[C@@H](N2C=NC3=C2N=CN=C3N)[C@H](O)[C@@H]1O
- H(+) (MNXM1; mnx:PROTON), H, charge 1, SMILES [H+]
- NADPH (MNXM738702; chebi:57783), C21H26N7O17P3, charge -4, SMILES NC(=O)C1=CN([C@@H]2O[C@H](COP(=O)([O-])OP(=O)([O-])OC[C@H]3O[C@@H](N4C=NC5=C4N=CN=C5N)[C@H](OP(=O)([O-])[O-])[C@@H]3O)[C@@H](O)[C@H]2O)C=CC1
- a soluble [acyl-carrier protein] (MNXM740695; metacycM:ACP), C14H25N3O8PS*2, charge -1, SMILES [*]N[C@@H](COP(=O)([O-])OCC(C)(C)[C@@H](O)C(=O)NCCC(=O)NCCS)C([*])=O

The same reaction in each source database:
- MetaCyc: 4 S-adenosyl-L-methionine + acetyl-CoA + 6 malonyl-CoA + a soluble [acyl-carrier protein] + 5 NADPH + 7 H+ => a (5E,7E,9E,11E,13E)-3,7,11,13-tetramethylpentadeca-5,7,9,11,13-pentaene-2,4-dioyl-[acp] + 7 coenzyme A + 4 S-adenosyl-L-homocysteine + 6 CO2 + 5 NADP+ + 5 H2O

Names: fusaridione synthetase
EC numbers: 2.3.1
Source identifiers: MetaCyc RXN-16698
MetaNetX MNXR120302
